Protein: SUCLA2 (succinate-CoA ligase ADP-forming subunit beta)
Species: Homo sapiens
Database: PhosphoSitePlus regulatory sites
Protein type: Carbohydrate Metabolism - citrate (TCA) cycle; Carbohydrate Metabolism - propanoate; EC 6.2.1.5; Ligase; Mitochondrial
UniProt: Q9P2R7

Modified sites with a known effect (1):
- S79 phosphorylation: PKGYVAKsPDEAYAI | domain ATP-grasp_2 | function: molecular association, regulation | process: apoptosis, induced | protein binding: glutaminase (disrupted) | PMID 33991485
